# Interleukin-12-receptor complex
Organism: Mus musculus
Complex Portal accession: CPX-388
Also called: IL12-IL12RB complex; IL12 receptor complex; IL-12-receptor complex

Receptor complex that activates and stimulates proliferation of a wide range of lymphocytes, in particular natural killer cells and T helper 1 (Th1) cells. The IL12 ligand complex (CPX-387) binds the receptors chains Il12rb1 and Il12rb2 which are associated with the kinases Tyk2 and Jak2, respectively. Transphosphorylation of Il12rb2 and the JAK-family kinases initiates the JAK-STAT signaling cascade via phosphorylation and homodimerisation of Stat3/Stat4 (P42227/P42228). This ultimately leads to the activation of transcription of interferon-gamma which, in turn, stimulates production of IL12 leading to a positive regulation loop.

Properties: Receptor subunits probably only bind each other once interleukin-12 dimer binds receptor subunits. Il12a (p35) binds a hydrophobic, negatively charged, deep pocket of Il12b (p40) via several disulfide-bonds.

Gene Ontology: plasma membrane (GO:0005886); positive regulation of NK T cell proliferation (GO:0051142); interleukin-12 receptor complex (GO:0042022); positive regulation of interferon-gamma production (GO:0032729); positive regulation of T cell proliferation (GO:0042102); positive regulation of natural killer cell proliferation (GO:0032819); positive regulation of JAK-STAT cascade (GO:0046427); interleukin-12 receptor activity (GO:0016517); immune response (GO:0006955)

Components:
Il12a processed chain (Interleukin-12 subunit alpha, UniProt P43431-PRO_0000015608), 1 copy
Il12b processed chain (Interleukin-12 subunit beta, UniProt P43432-PRO_0000010933), 1 copy
Il12rb2 processed chain (Interleukin-12 receptor subunit beta-2, UniProt P97378-PRO_0000010921), 1 copy
Il12rb1 processed chain (Interleukin-12 receptor subunit beta-1, UniProt Q60837-PRO_0000010918), 1 copy
Jak2 (Tyrosine-protein kinase JAK2, UniProt Q62120)
Tyk2 (Non-receptor tyrosine-protein kinase TYK2, UniProt Q9R117)

Evidence: biological system reconstruction evidence based on inference from background scientific knowledge used in manual assertion (ECO:0005547)
References: PMID 25516297, PMID 19088061, PMID 11114383, PMID 10899108, PMID 7638186, PMID 7722452, PMID 1674604